Thiamine metabolism (pathway)

ModelSEED model template for fungi. Each reaction is followed by the functional roles that bring it into a model.

ATP + 4-Amino-5-phosphomethyl-2-methylpyrimidine <=> ADP + 4-Amino-2-methyl-5-diphosphomethylpyrimidine (rxn03108; conditional)
  requires: Hydroxymethylpyrimidine phosphate kinase ThiD (EC 2.7.4.7) OR phosphomethylpyrimidine kinase (EC 2.7.4.7)
ATP + Toxopyrimidine <=> ADP + H+ + 4-Amino-5-phosphomethyl-2-methylpyrimidine (rxn02484; conditional)
  requires: Hydroxymethylpyrimidine phosphate kinase ThiD (EC 2.7.4.7)
L-Cysteine + C15811 <=> L-Alanine + C15812 (rxn07292; conditional)
  requires: Cysteine desulfurase, mitochondrial precursor (EC 2.8.1.7)
Glycine => 2 H+ + Iminoglycine (rxn07295; conditional)
  requires: Glycine oxidase ThiO (EC 1.4.3.19)
O2 + Thiamin <=> H2O2 + Thiamine aldehyde (rxn00026; conditional)
  requires: thiamine oxidase (EC 1.1.3.23)
H2O + O2 + Thiamine aldehyde <=> H2O2 + H+ + Thiamin acetic acid (rxn00052; conditional)
  requires: thiamine oxidase (EC 1.1.3.23)
H2O + TPP <=> Phosphate + 2 H+ + Thiamine phosphate (rxn00436; conditional)
ATP + H+ + Thiamine phosphate <=> ADP + TPP (rxn00438; conditional)
  requires: Thiamine-monophosphate kinase (EC 2.7.4.16)
ATP + TPP <=> ADP + Thiamin triphosphate (rxn00437; conditional)
  requires: thiamine diphosphokinase (EC 2.7.6.2)
H2O + Thiamin triphosphate <=> Phosphate + TPP + H+ (rxn00439; conditional)
ATP + Thiamin <=> AMP + TPP (rxn00440; conditional)
  requires: Thiamin pyrophosphokinase (EC 2.7.6.2) OR thiamine diphosphokinase (EC 2.7.6.2)
H2O + Thiamin => H+ + Toxopyrimidine + 4-Methyl-5--2-hydroxyethyl-thiazole (rxn01537; conditional)
  requires: Thiaminase II (EC 3.5.99.2) involved in salvage of thiamin pyrimidine moiety
ATP + 4-Methyl-5--2-hydroxyethyl-thiazole <=> ADP + H+ + 4-Methyl-5--2-phosphoethyl-thiazole (rxn03075; conditional)
  requires: Hydroxyethylthiazole kinase (EC 2.7.1.50)
H+ + 4-Methyl-5--2-phosphoethyl-thiazole + 4-Amino-2-methyl-5-diphosphomethylpyrimidine <=> PPi + Thiamine phosphate (rxn02305; conditional)
  requires: Thiamin-phosphate synthase ThiN (EC 2.5.1.3) OR Thiamin-phosphate pyrophosphorylase (EC 2.5.1.3) OR thiamine-phosphate diphosphorylase (EC 2.5.1.3)
ATP + Thiamin <=> ADP + H+ + Thiamine phosphate (rxn01538; conditional)
  requires: Thiamine kinase (EC 2.7.1.89)
Thiamin + Pyridine <=> Heteropyrithiamine + 4-Methyl-5--2-hydroxyethyl-thiazole (rxn02055; conditional)
H2O + Thiamine phosphate => Phosphate + Thiamin (rxn01539; conditional)